Reaction: NADH + GDP-4-dehydro-3,6-dideoxy-alpha-D-mannose + H(+) = GDP-beta-L-colitose + NAD(+)
Mass and charge balanced.
Compounds:
- NADH (MNXM10; chebi:57945), C21H27N7O14P2, charge -2, SMILES NC(=O)C1=CN([C@@H]2O[C@H](COP(=O)([O-])OP(=O)([O-])OC[C@H]3O[C@@H](N4C=NC5=C4N=CN=C5N)[C@H](O)[C@@H]3O)[C@@H](O)[C@H]2O)C=CC1
- GDP-4-dehydro-3,6-dideoxy-alpha-D-mannose (MNXM11650; chebi:73931), C16H21N5O14P2, charge -2, SMILES C[C@H]1O[C@H](OP(=O)([O-])OP(=O)([O-])OC[C@H]2O[C@@H](N3C=NC4=C3N=C(N)NC4=O)[C@H](O)[C@@H]2O)[C@@H](O)CC1=O
- H(+) (MNXM1; mnx:PROTON), H, charge 1, SMILES [H+]
- GDP-beta-L-colitose (MNXM18026; chebi:73932), C16H23N5O14P2, charge -2, SMILES C[C@@H]1O[C@H](OP(=O)([O-])OP(=O)([O-])OC[C@H]2O[C@@H](N3C=NC4=C3N=C(N)NC4=O)[C@H](O)[C@@H]2O)[C@@H](O)C[C@@H]1O
- NAD(+) (MNXM8; chebi:57540), C21H26N7O14P2, charge -1, SMILES NC(=O)C1=CC=C[N+]([C@@H]2O[C@H](COP(=O)([O-])OP(=O)([O-])OC[C@H]3O[C@@H](N4C=NC5=C4N=CN=C5N)[C@H](O)[C@@H]3O)[C@@H](O)[C@H]2O)=C1

The same reaction in each source database:
- KEGG: GDP-beta-L-colitose + NAD+ <=> GDP-4-dehydro-3,6-dideoxy-alpha-D-mannose + NADH + H+
- Rhea: GDP-beta-L-colitose + NAD(+) = GDP-4-dehydro-3,6-dideoxy-alpha-D-mannose + NADH + H(+)
- ModelSEED: NADH + H+ + GDP-4-dehydro-3,6-dideoxymannose = NAD + GDP-L-colitose

Names: GDP-beta-L-colitose:NAD+ 4-oxidoreductase (5-epimerizing); RXN-8955.c.metaexp.NAD_NADH; GDP-L-colitose synthase
EC numbers: 1.1.1.356 (GDP-L-colitose synthase)
Source identifiers: KEGG R10420, Rhea 36567, ModelSEED rxn37385
MetaNetX MNXR113762
